CSH1, mannosylinositol phosphorylceramide synthase catalytic subunit CSH1 (Saccharomyces cerevisiae S288c)

Lipid-related gene in the LIPID MAPS Proteome Database (LMP007266). Gene ID 852458. UniProt P38287.

Synonyms: -
EC Number: 2.-.-.-
Function: Involved in the synthesis of mannosyl phosphorylinositol ceramide. Catalyzes the addition of mannosyl to phosphorylinositol ceramide
Function: Involved in the synthesis of mannosyl phosphorylinositol ceramide. Catalyzes the addition of mannosyl to phosphorylinositol ceramide. {ECO:0000269 PubMed:12954640}.
Similarity: Belongs to the glycosyltransferase 32 family
Similarity: Belongs to the glycosyltransferase 32 family. {ECO:0000305}.
Subcellular Location: Vacuole membrane {ECO:0000269 PubMed:14562095}; Multi-pass membrane protein {ECO:0000269 PubMed:14562095}.
Subcellular Location: Vacuole membrane ; Multi-pass membrane protein .
Subunit: Heterodimer of CSH1 and CSG2
Subunit: Heterodimer of CSH1 and CSG2. {ECO:0000269 PubMed:12954640}.
BioCyc pathways: sphingolipid biosynthesis (yeast)
GO function: mannosyltransferase activity (IMP); transferase activity, transferring glycosyl groups (ISS)
GO process: glycosphingolipid biosynthetic process (IMP); mannosylation (IMP); sphingolipid biosynthetic process (IMP)
GO component: integral component of membrane (IEA); vacuole (IEA)
Domains: Glycosyltransferase, DXD sugar-binding motif; Nucleotide-diphospho-sugar transferases